Curated chemical-gene interactions, Comparative Toxicogenomics Database
Organism: Homo sapiens

Interactions in context:
- CMAS protein affects the abundance of the compound (PMID 27380425)
- CMAS protein affects the abundance of the compound analog (PMID 27380425)
- NANS results in increased chemical synthesis of the compound (PMID 27213289)

Effects on cell and tissue processes:
- [Hydrogen Peroxide affects carbohydrate metabolic process] which results in increased abundance of the compound, in Myocytes, Cardiac, Cell Line, Transformed (PMID 35227738)
- [sodium arsenite affects carbohydrate metabolic process] which results in decreased abundance of the compound, in Hep G2 Cells (PMID 38734222)
- [bisphenol AF affects carboxylic acid metabolic process] which results in decreased abundance of the compound, in Hep G2 Cells (PMID 37094511)
- [aristolochic acid I affects cellular metabolic process] which results in increased abundance of the compound, in Kidney, Cell Line (PMID 33212167)
- [[Polystyrenes results in increased abundance of Microplastics] which affects metabolic process] which results in decreased abundance of the compound, in Liver, Epithelial Cells, Cell Line, Transformed (PMID 38065500)
- [shuanghuang shengbai affects N-acetylneuraminate metabolic process] which affects the abundance of the compound, in Lung, Cell Line, Tumor (PMID 36933457)
- [epigallocatechin gallate affects regulation of cellular metabolic process] which results in decreased abundance of the compound, in HT29 Cells (PMID 32512070)

Compound: N-Acetylneuraminic Acid (MeSH D019158)
